MNXR181098: alcohol dehydrogenase [NAD(P)+]

Reaction: (1R,2R,4R)-dihydrocarveol + NADP(+) = H(+) + NADPH + Phellandral
Mass and charge balanced.
EC numbers: 1.1.1.71 (alcohol dehydrogenase [NAD(P)(+)])

The same reaction in each source database:
- ModelSEED rxn35762 (alcohol dehydrogenase [NAD(P)+]; ALCOHOL-DEHYDROGENASE-NADP+-RXN.c.metaexp.CPD-10027_CPD-12467_NADP_NADPH; alcohol dehydrogenase [NAD(P)]; alcohol:NAD(P)+ oxidoreductase; aldehyde reductase (NADPH/NADH); retinal reductase): NADP + (1R,2R,4R)-Dihydrocarveol = NADPH + H+ + 4-isopropylcyclohexenecarbaldehyde
